glutinol
Mus musculus, Comparative Toxicogenomics Database, MeSH C506419

Interactions in context:
- glutinol inhibits the reaction [Ethanol results in decreased phosphorylation of AKT protein] (PMID 37939858)
- glutinol inhibits the reaction [Ethanol results in increased expression of CASP3 protein] (PMID 37939858)
- glutinol inhibits the reaction [Ethanol results in increased expression of PARP1 protein] (PMID 37939858)
- glutinol inhibits the reaction [Ethanol results in increased expression of TNF protein] (PMID 37939858)
